Depicts the link between glycolysis and VSMCs proliferation
The Role and Research Progress of Glycolytic Metabolic Reprogramming in Smooth Muscle Cells in Atherosclerosis. Yurong Sun, et al. Int J Gen Med. 2025;18(NA). PMC12484110, F1

Depicts the link between glycolysis and VSMCs proliferation. Exogenous glucose is transported via GLUTs, thereby initiating the glycolytic pathway. An increase in glycolytic flux leads to the stimulation of HIF-1 activity by HK-II. Furthermore, the overexpression of PFK-2 has been shown to reduce apoptosis and promote VSMC proliferation. GAPDH interacts with CSF-1, which further facilitates cell proliferation. Additionally, the phenotypic switch of VSMCs is triggered by the conversion of tetrameric PKM2 to its dimeric form. The stimulation of LDHA and subsequent lactate release also contribute to VSMC proliferation and vascular remodeling

Automatic matches of the figure's words to Homo sapiens gene names (unchecked): SLC2A1, PFKFB3, HK2, KCNA5, KIF2A, KLK2, HOOK2, SETD2, GAPDH, CSF1, PKM, PKLR
